EDA2R‐mediated signalling pathways
The Roles of EDA2R in Ageing and Disease. Gemma Farrington, et al. Aging Cell. 2025 Dec;24(12). PMC12686597, F3

EDA2R‐mediated signalling pathways. The figure illustrates the key signalling pathways activated by EDA2R upon binding with EDA‐A2. Ligand binding induces EDA2R trimerisation and recruits TRAF6 and TRAF3, initiating three distinct pathways: The canonical NF‐κB pathway, the JNK pathway and the non‐canonical NF‐κB pathway. In the canonical NF‐κB pathway, TRAF6 activates the IKK complex, leading to the phosphorylation and degradation of IκB. This releases NF‐κB dimers that translocate to the nucleus and activate gene expression involved in inflammation and immune responses. The JNK pathway is also activated by TRAF6 as it phosphorylates JNK1/2; it activates c‐Jun to form the AP‐1 complex that regulates genes associated with apoptosis and cellular stress. In the non‐canonical NF‐κB pathway, TRAF3 facilitates the degradation of NIK, but upon activation, TRAF3 is degraded, resulting in the stabilisation of NIK. This stabilisation allows NIK to activate IKKα, which phosphorylates p100, converting it into p52. The processed p52 then forms a complex with RelB, which moves to the nucleus to regulate genes critical for immune function. These pathways play essential roles in ectodermal tissue development, immune regulation and the pathogenesis of diseases such as androgenetic alopecia (AGA), skin ageing, muscle atrophy and inflammaging (Illustration made in BioRender)

Text mining of the figure suggests these Homo sapiens genes: EDA2R, TRAF6, TRAF3, RELB, AGA
